CNTRL (Homo sapiens): relations recorded in Comparative Toxicogenomics Database
This database curates links between chemicals and genes. Its gene-to-gene pairs are inferred by rule, often only because both genes are linked to the same chemical, so the cited papers may not show a direct effect.

CNTRL has its expression controlled by NOG [PMID 27188386]; TP53 [PMID 19363521].
CNTRL is affected by (-)-epigallocatechin 3-gallate [PMID 31195006]; 5-aza-2'-deoxycytidine [PMID 19363521]; CGP 52608 [PMID 28238834]; Resveratrol [PMID 23557933]; acrolein [PMID 32699268, 32845096]; alpha-pinene [PMID 32699268]; bisphenol A [PMID 33376534]; butanal [PMID 26079696]; cadmium atom [PMID 35301059]; cisplatin [PMID 27392435]; cyclosporin A [PMID 25562108]; cytarabine [PMID 21198554]; diuron [PMID 35967413]; dorsomorphin [PMID 27188386]; entinostat [PMID 27188386]; gold molecular entity [PMID 34973136]; lead(0) [PMID 28903495]; methyl methanesulfonate [PMID 23649840]; ozone [PMID 32699268, 32845096]; pentanal [PMID 26079696]; perfluorooctane-1-sulfonic acid [PMID 27153767]; phenylmercury acetate [PMID 26272509, 27188386]; quercetin [PMID 21632981]; sunitinib [PMID 31533062]; trichostatin A [PMID 26272509, 27188386].
CNTRL is affected by valproic acid [PMID 23179753, 24935251, 25979313, 27188386, 28001369]; volatile organic compound [PMID 32699268].
CNTRL is in a complex with RORA.